Pathway figure: Proposed immunopathological processes linking systemic inflammation to neuroinflammation and the development of late-life depression (LLD)
Paper: Interplay between Peripheral and Central Nervous System Myeloid Cells during Aging: Impact for Lade-Life Depression and Alzheimer’s Disease. Aline Silva de Miranda, et al. Neuroimmunomodulation. 2026;33(1). PMC13008397, F2

Caption: Proposed immunopathological processes linking systemic inflammation to neuroinflammation and the development of late-life depression (LLD). Peripheral chronic low-grade inflammation, exacerbated by aging and comorbidities, communicates with the brain via humoral and neuronal pathways, compromising the blood-brain barrier (BBB) integrity. In the CNS, this triggers microglial activation leading to increased inflammatory cytokines and reactive oxygen species (ROS) release, reduction of neurotrophic support, and altered neurotransmission. Taken together, these events may underlie the LLD onset and progression. BDNF, brain-derived neurotrophic factor; IL-1β, interleukin-1β; IL-6, interleukin-6; NLRP3, NOD-, LRR-, and Pyrin domain-containing protein 3; TNF-α, tumor necrosis factor alpha. Created with BioRender.com
